Pathway figure: Antibody-mediated complement activation in pathology and protection
Paper: Antibody-mediated complement activation in pathology and protection. Benjamin S. Goldberg, et al. Immunol Cell Biol. ;98(4):305-317. PMC7293394, F1
Possible Homo sapiens genes, matched automatically to the figure's text: C2, CP, CR1, CR2, CD46, BCR, CS
Possible Mus musculus genes, matched automatically to the figure's text: cir, fd, C2, C3, Cp, ap, Cd46, Bcr, cri

Caption: Figure reproduced with permission.(a) The complement cascade be initiated by three defined pathways, which commonly amplify through the C3 convertase, and terminate in target opsonization and/or membrane disruption. The classical pathway denotes activation of the complement cascade by the multi-functional C1q molecule, where C1q-mediated activation was classically defined by an initial recognition event by C1q of target-bound antibody. The Lectin pathway is initiated when specific polysaccharides are directly recognized by mannose-binding lectin (MBL), collectin-11 (CL-11), or by members of the ficolin family (Fcn). The alternative pathway is generally characterized by low levels of continual activation that is typically tempered by host regulatory proteins to protect from self-inflicted tissue damage. (b) Gradually, the products of this low-level activation build up on surfaces lacking host complement regulatory proteins and reach a crescendo, resulting in (c) exponential amplification and cascade progression leading to (d, e) soluble inflammatory molecule generation, target opsonization, lytic insertion of the membrane attack complex (MAC), destruction, adherence and trafficking, adaptive immune education, and host clearance. Ag: antigen; Ab: antibody; C1q: complement component 1q; C1r/s: complement component 1q-associated serine proteases r and s; MBL: mannose binding lectin; MASP: MBL-associated serine proteases; Fcn: ficolins; CL-11: collectin-11; PAMP: pathogen-associated molecular pattern; FP: factor P (properdin); C3(H2O): hydrolyzed C3; FB: factor B, FD: factor D; RCA: regulators of complement activation; C4: complement component 4; C2: complement component 2; FI: factor I; CR1: complement receptor 1 (CD35); C3dg: complement fragment 3dg; C3aR: C3a receptor; C5aR1 and 2: C5a receptor 1 and 2 (CD88 and C5L2, respectively); CRIg: CR of the immunoglobulin family; MAC: membrane attack complex (C5b-9); TCR: T-cell receptor; BCR: B-cell receptor.
